Organism: Homo sapiens
Source: DisGeNet, disease

Members (4):
1. REN, SCNN1A, SCNN1B, SCNN1G

Category: Liddle Syndrome